1,2-didecanoyl-sn-glycero-3-phosphocholine + H2O = 1,2-didecanoyl-sn-glycero-3-phosphate + choline + H(+)
Rhea reaction RHEA:41412

Left side:
- 1,2-didecanoyl-sn-glycero-3-phosphocholine [1,2-dicapryl-sn-glycero-3-phosphocholine]: CHEBI:78226; formula C28H56NO8P, charge 0; SMILES CCCCCCCCCC(=O)OC[C@H](COP(=O)([O-])OCC[N+](C)(C)C)OC(=O)CCCCCCCCC
- H2O [water]: CHEBI:15377; formula H2O, charge 0; SMILES O
Right side:
- 1,2-didecanoyl-sn-glycero-3-phosphate [1,2-dicapryl-sn-glycero-3-phosphate(2−)]: CHEBI:78227; formula C23H43O8P, charge -2; SMILES CCCCCCCCCC(=O)OC[C@H](COP(=O)([O-])[O-])OC(=O)CCCCCCCCC
- choline: CHEBI:15354; formula C5H14NO, charge 1; SMILES C[N+](C)(C)CCO
- H(+) [hydron]: CHEBI:15378; formula H, charge 1; SMILES [H+]
Reaction SMILES (left to right): CCCCCCCCCC(=O)OC[C@H](COP(=O)([O-])OCC[N+](C)(C)C)OC(=O)CCCCCCCCC.[H]O[H]>>CCCCCCCCCC(=O)OC[C@H](COP(=O)([O-])[O-])OC(=O)CCCCCCCCC.C[N+](C)(C)CCO.[H+]
Status: approved, chemically balanced.
Gene Ontology function: GO:0004630 D-type glycerophospholipase activity
Specific form of: a 1,2-diacyl-sn-glycero-3-phosphocholine + H2O = a 1,2-diacyl-sn-glycero-3-phosphate + choline + H(+) (RHEA:14445)

Enzymes curated in Swiss-Prot (4 proteins, 4 organisms):
- Homo sapiens (Human): ENPP2, Autotaxin (Q13822; physiological direction left-to-right; experimental; PMID:12176993)
- Rattus norvegicus (Rat): Enpp2, Autotaxin (Q64610; physiological direction left-to-right; experimental; PMID:12176993)
- Bos taurus (Bovine): ENPP2, Autotaxin (A1A4K5; physiological direction left-to-right; by similarity)
- Mus musculus (Mouse): Enpp2, Autotaxin (Q9R1E6; physiological direction left-to-right; by similarity)

Literature: PMID:12176993
